Cd5l (MGI:MGI:1334419)
GO-CAM causal activity model. Organism: Mus musculus.

Annotated activities:
- Cd5l acts causally upstream of or within regulation of complement activation [mutant phenotype: PMID 25284781]
- Cd5l acts causally upstream of or within positive regulation of complement-dependent cytotoxicity [mutant phenotype: PMID 25284781]
Other statements:
- Cd5l (located in cell surface) [direct assay: PMID 25284781]
- Cd5l (located in plasma membrane) [direct assay: PMID 25284781]